# Riboflavin (JP18/USP/INN)
KEGG drug D00050
Also called: Bisulase (TN)

Properties:
* Formula: C17H20N4O6
* Exact mass: 376.1383
* Mol weight: 376.36

Efficacy:
* Supplement (vitamin B2)

Classification:
* Anatomical Therapeutic Chemical (ATC) classification > A ALIMENTARY TRACT AND METABOLISM > A11 VITAMINS > A11H OTHER PLAIN VITAMIN PREPARATIONS > A11HA Other plain vitamin preparations > A11HA04 Riboflavin (vit B2)
* Anatomical Therapeutic Chemical (ATC) classification > S SENSORY ORGANS > S01 OPHTHALMOLOGICALS > S01X OTHER OPHTHALMOLOGICALS > S01XA Other ophthalmologicals > S01XA26 Riboflavin
* Classification of Japanese OTC drugs > Nourishing tonics and health supplements > 36 Vitamin B2 based drugs
* Classification of Japanese OTC drugs > Nourishing tonics and health supplements > 40 Vitamin B2B6 based drugs
* Classification of Japanese OTC drugs > Nourishing tonics and health supplements > 43 Vitamin containing supplements
* Risk category of Japanese OTC drugs > Third-class OTC drugs > Inorganic and organic chemicals > Riboflavin
* Drugs listed in the Japanese Pharmacopoeia > Chemicals

Comment:
* Same as: C00255
* ATC code: A11HA04 S01XA26
* Chemical structure group: DG00130
* Product (DG00130): D01622<JP> D01913<JP> D05725<US>
* Product (mixture): D04917<JP> D04919<JP> D04937<JP> D08829<JP> D08830<JP>

Cross-references:
* CAS: 83-88-5
* PubChem: 7847118
* PDB-CCD: RBF[PDBj]
* LigandBox: D00050
* NIKKAJI: J3.876H
